Leukotriene D4
Organism: Homo sapiens

Receptors in cell-cell communication lists:
1. CYSLTR1 (Cysteinyl leukotriene receptor 1): listed by MEBOCOST; metabolite receptor
2. CYSLTR2 (Cysteinyl leukotriene receptor 2): listed by MEBOCOST; metabolite receptor
3. GPR17 (Uracil nucleotide/cysteinyl leukotriene receptor): listed by MEBOCOST; metabolite receptor
4. KCNJ5 (G protein-activated inward rectifier potassium channel 4): listed by MEBOCOST; metabolite channel
5. KCNQ2 (Potassium voltage-gated channel subfamily KQT member 2): listed by MEBOCOST; metabolite channel
6. KCNQ4 (Potassium voltage-gated channel subfamily KQT member 4): listed by MEBOCOST; metabolite channel